Styraxin
KEGG compound C10887

Properties:
Formula: C20H18O7
Exact mass: 370.1053
Mol weight: 370.35

Classification:
Phytochemical compounds > Phenylpropanoids > Lignans > Lignans

Cross-references:
CAS: 69742-32-1
PubChem: 13070
ChEBI: 9295
KNApSAcK: C00002629
J-GLOBAL: J905.153H
